EMID1 (EMI domain containing 1)
Signalling relations curated in SPIKE. Organism: Homo sapiens.

- Interacts with: AKTIP (Y2H) [PMID 19549727]